Reaction: L-Galactonate <-> H2O + 2-Dehydro-3-deoxy-L-galactonate (SABIO-RK)

Xanthomonas campestris: L-fuconate dehydratase (EC 4.2.1.68), XCC4069 (Q8P3K2). Source: Evolution of Enzymatic Activities in the Enolase Superfamily: l-Fuconate Dehydratase from Xanthomonas campestris (PMID 17144652).
  - L-Galactonate => 2-Dehydro-3-deoxy-L-galactonate + H2O; recombinant; pH 8, 30 °C; kcat 0.9 ± 0.03 s^-1, kcat/Km(L-Galactonate) 120 M^-1 s^-1, Km(L-Galactonate) 0.0062 ± 0.0004 M, concentration(L-Galactonate) 0.01 M, concentration(unknown compound) 1e-06 M